Reaction: (+)-pinoresinol,[reduced NADPH-hemoprotein reductase]:oxygen oxidoreductase (cyclizing)
KEGG reaction R12153

## Equation
(+)-Pinoresinol + [Reduced NADPH---hemoprotein reductase] + Oxygen <=> (+)-Piperitol + [Oxidized NADPH---hemoprotein reductase] + 2 H2O

## Compounds
* H2O (C00001, H2O)
* Oxygen (C00007, O2)
* [Reduced NADPH---hemoprotein reductase] (C03024)
* [Oxidized NADPH---hemoprotein reductase] (C03161)
* (+)-Pinoresinol (C05366, C20H22O6)
* (+)-Piperitol (C21954, C20H20O6)

## Substrate-product pairs
* (+)-Pinoresinol / (+)-Piperitol (RC00925)

## Enzymes
* (+)-piperitol/(+)-sesamin synthase (EC 1.14.19.74)

## Orthologs
* (+)-piperitol/(+)-sesamin synthase (CYP81Q, K22995)
